MNXR184572: fusaric acid polyketide synthase

Reaction: 3 acetyl-CoA + 3 NADPH + ACP = CO2 + a triketide-[acp] + 3 NADP(+) + 3 CoA + H2O
Not balanced or not checked.
Compounds:
- acetyl-CoA (MNXM1104266; chebi:57288), C23H34N7O17P3S, charge -4, SMILES CC(=O)SCCNC(=O)CCNC(=O)[C@H](O)C(C)(C)COP(=O)([O-])OP(=O)([O-])OC[C@H]1O[C@@H](N2C=NC3=C2N=CN=C3N)[C@H](O)[C@@H]1OP(=O)([O-])[O-]
- NADPH (MNXM738702; chebi:57783), C21H26N7O17P3, charge -4, SMILES NC(=O)C1=CN([C@@H]2O[C@H](COP(=O)([O-])OP(=O)([O-])OC[C@H]3O[C@@H](N4C=NC5=C4N=CN=C5N)[C@H](OP(=O)([O-])[O-])[C@@H]3O)[C@@H](O)[C@H]2O)C=CC1
- ACP (MNXM740696; seedM:cpd11493)
- CO2 (MNXM13; chebi:16526), CO2, charge 0, SMILES O=C=O
- a triketide-[acp] (MNXM148022; metacycM:CPD-18035), C19H35N3O8PS*2, charge -1, SMILES [*]N[C@@H](COP(=O)([O-])OCC(C)(C)[C@@H](O)C(=O)NCCC(=O)NCCSCCCCC)C([*])=O
- NADP(+) (MNXM5; chebi:58349), C21H25N7O17P3, charge -3, SMILES NC(=O)C1=CC=C[N+]([C@@H]2O[C@H](COP(=O)([O-])OP(=O)([O-])OC[C@H]3O[C@@H](N4C=NC5=C4N=CN=C5N)[C@H](OP(=O)([O-])[O-])[C@@H]3O)[C@@H](O)[C@H]2O)=C1
- CoA (MNXM727276; chebi:57287), C21H32N7O16P3S, charge -4, SMILES CC(C)(COP(=O)([O-])OP(=O)([O-])OC[C@H]1O[C@@H](N2C=NC3=C2N=CN=C3N)[C@H](O)[C@@H]1OP(=O)([O-])[O-])[C@@H](O)C(=O)NCCC(=O)NCCS
- H2O (WATER; mnx:WATER), H2O, charge 0, SMILES [H]O[H]

The same reaction in each source database:
- ModelSEED rxn42374 (fusaric acid polyketide synthase): 3 NADPH + 3 Acetyl-CoA + 3 H+ + ACP = H2O + 3 NADP + 3 CoA + CO2 + CPD-18035
